# dTDP-L-mycarose
KEGG compound C11916
Also called: dTDP-beta-L-mycarose; dTDP-2,6-dideoxy-3-C-methyl-beta-L-ribo-hexose

## Properties
* Formula: C17H28N2O14P2
* Exact mass: 546.1016
* Mol weight: 546.36

## Reactions
* Erythronolide B + dTDP-L-mycarose <=> 3-O-alpha-Mycarosylerythronolide B + dTDP (R05530, EC 2.4.1.328)
* dTDP-3-methyl-4-oxo-2,6-dideoxy-L-allose + NADPH + H+ <=> dTDP-L-mycarose + NADP+ (R06436, EC 1.1.1.-)
* Demethyllactenocin + dTDP-L-mycarose <=> Demethylmacrocin + dTDP (R06452, EC 2.4.1.318)

## Pathways
* Biosynthesis of 12-, 14- and 16-membered macrolides (map00522)
* Polyketide sugar unit biosynthesis (map00523)
* Metabolic pathways (map01100)
* Biosynthesis of secondary metabolites (map01110)
* Biosynthesis of nucleotide sugars (map01250)

## Modules
* dTDP-L-mycarose biosynthesis (M00798)

## Classification
* Nucleotide sugars [br08020.html] > Monosaccharides vs nucleotides

## Cross-references
* PubChem: 14077
* ChEBI: 10525 27801
* J-GLOBAL: J2.287.506J
